Membrane-bound lytic murein transglycosylase C (mltC, b2963, UniProt P0C066); also called Murein hydrolase C

Organism: Escherichia coli K-12 MG1655
EC: 4.2.2.n1
Location: Cell outer membrane; Lipid-anchor (Probable)
General function: Involved in hydrolase activity, acting on glycosyl bonds
Specific function: Murein-degrading enzyme. May play a role in recycling of muropeptides during cell elongation and/or cell division

Reactions
two linked disacharide tetrapeptide and tripeptide murein units (uncrosslinked, middle of chain) => N-Acetyl-D-glucosamine(anhydrous)N-Acetylmuramyl-tripeptide + N-Acetyl-D-glucosamine(anhydrous)N-Acetylmuramyl-tetrapeptide
two linked disacharide tripeptide murein units (uncrosslinked, middle of chain) => 2 N-Acetyl-D-glucosamine(anhydrous)N-Acetylmuramyl-tripeptide
two linked disacharide tetrapeptide murein units (uncrosslinked, middle of chain) => 2 N-Acetyl-D-glucosamine(anhydrous)N-Acetylmuramyl-tetrapeptide
three disacharide linked murein units (tetrapeptide crosslinked tetrapeptide (A2pm->D-ala), one uncrosslinked tetrapaptide) (middle of chain) => N-Acetyl-D-glucosamine(anhydrous)N-Acetylmuramyl-tetrapeptide + two disacharide linked murein units, tetrapeptide corsslinked tetrapeptide (A2pm->D-ala) (middle of chain)

Metabolites
N-Acetyl-D-glucosamine(anhydrous)N-Acetylmuramyl-tetrapeptide; N-Acetyl-D-glucosamine(anhydrous)N-Acetylmuramyl-tripeptide

Gene Ontology
Component: cell part; membrane
Function: catalytic activity; lytic transglycosylase activity; transferase activity; transferase activity, transferring glycosyl groups
Process: aminoglycan metabolic process; carbohydrate metabolic process; glycosaminoglycan metabolic process; metabolic process; peptidoglycan metabolic process; polysaccharide metabolic process; primary metabolic process

References
PMID 9278503, PMID 9158737, PMID 16738553, PMID 14594836